ezogabine
Rattus norvegicus, Comparative Toxicogenomics Database, MeSH C101866

Interactions in context:
- ezogabine inhibits the reaction [Sarin results in increased expression of IL1B protein] (PMID 32209366)
- ezogabine inhibits the reaction [Sarin results in increased expression of IL6 protein] (PMID 32209366)
- ezogabine inhibits the reaction [Sarin results in increased expression of TSPO protein] (PMID 32209366)

Effects on cell and tissue processes:
- [ezogabine co-treated with Trimedoxime] inhibits the reaction [Sarin results in increased aggressive behavior] (PMID 32209366)
- ezogabine affects apoptotic process, in Brain, Neurons (PMID 26865186)
- ezogabine affects the reaction [[Pyridostigmine Bromide co-treated with DEET co-treated with Permethrin co-treated with Chlorpyrifos] results in decreased locomotion involved in locomotory behavior] (PMID 29803855)
- ezogabine inhibits the reaction [Acetylcholine results in increased membrane depolarization], in Ganglia, Sympathetic, Neurons, Cells, Cultured (PMID 28641963)
- ezogabine inhibits the reaction [Sarin results in increased microglial cell proliferation], in Brain, Microglia (PMID 32209366)
- ezogabine inhibits the reaction [Acetylcholine results in increased norepinephrine secretion], in Ganglia, Sympathetic, Neurons, Cells, Cultured (PMID 28641963)
- ezogabine inhibits the reaction [Sarin results in increased positive regulation of glial cell proliferation], in Brain, Astrocytes (PMID 32209366)
- [ezogabine co-treated with Trimedoxime] inhibits the reaction [Sarin results in increased positive regulation of locomotion involved in locomotory behavior] (PMID 32209366)
- ezogabine inhibits the reaction [Sarin results in increased positive regulation of neuron death], in Brain, Neurons (PMID 32209366)
- ezogabine inhibits the reaction [Sarin results in increased positive regulation of prostaglandin biosynthetic process], in Brain (PMID 32209366)
- ezogabine inhibits the reaction [[Sarin results in increased positive regulation of prostaglandin biosynthetic process] which results in increased abundance of Dinoprostone], in Brain (PMID 32209366)
- ezogabine inhibits the reaction [4-Aminopyridine affects regulation of action potential firing pattern], in Thalamic Nuclei (PMID 36669621)
